Pathway: CMP-3-deoxy-D-manno-octulosonate biosynthesis
Organism: Yersinia enterocolitica serotype O:8 / biotype 1B (strain NCTC 13174 / 8081)

Class: Nucleotide-sugar biosynthesis

Sub-pathway: CMP-3-deoxy-D-manno-octulosonate from 3-deoxy-D-manno-octulosonate and CTP
Step 1 of 1: 3-deoxy-manno-octulosonate cytidylyltransferase, gene kdsB (YE1550), UniProt A1JMK9, EC 2.7.7.38
  3-deoxy-alpha-D-manno-oct-2-ulosonate + CTP = CMP-3-deoxy-beta-D-manno-octulosonate + diphosphate [RHEA:23448]
  Location: Cytoplasm
  Evidence for the pathway: by sequence model
